Compound: Teniposide
KEGG compound C11153
Also called: VM-26

Properties:
* Formula: C32H32O13S
* Exact mass: 656.1564
* Mol weight: 656.6537

Comment:
* Same as: D02698

Cross-references:
* CAS: 29767-20-2
* PubChem: 13335
* ChEBI: 75988
* PDB-CCD: 9TP[PDBj]
* NIKKAJI: J4.519E
